Modulation of the NFE2L2 pathway in keratinocytes
Signaling Pathways, Chemical and Biological Modulators of Nucleotide Excision Repair: The Faithful Shield against UV Genotoxicity. F. Kobaisi, et al. Oxid Med Cell Longev. 2019;2019:4654206. PMC6702832, F5

Modulation of the NFE2L2 pathway in keratinocytes. Several compounds can potentiate the NFE2L2 response in keratinocytes leading to enhanced expression of antioxidant enzymes. The binding of keratinocyte growth factor (KGF) to their receptors, activation of MAPK1 by D3T, and activation of AHR by ketoconazole all enhance NFE2L2 transcriptional activity. On the other hand, ROS, formaldehyde, carbonitriles, sterols, and sulforaphane (SFN) lead to the release of NFE2L2 from KEAP1 mediating its activity each in its unique mechanism. Activated NFE2L2 will be translocated to the nucleus to interact with MAF and favor expression of antioxidant enzymes.

Possible Homo sapiens genes, matched automatically to the figure's text: SFN, NFE2L2, AHR, MAF
